Regulon: ELI_12480 regulon
Organism: Sphingopyxis alaskensis RB2256
Source: RegPrecise 3
Regulator type: Transcription factor
Size: 7 genes in 4 operons
Method: comparative genomics reconstruction; positions are relative to the first gene's start codon
Biological process: Multidrug resistance; Multidrug efflux
Regulator family: GntR/Others
Regulator locus tag: Sala_0952
Regulog: ELI_12480 - Sphingomonadales

Regulated operons:
- rndA-rndB-COG2733. Site: CGGTGATTTAATTAGGTAATACACCT at -100 (score 4.9). Genes: rndA (Sala_0471): RND family efflux transporter MFP subunit; rndB (Sala_0472): RND multidrug efflux transporter transmembrane subunit; COG2733 (Sala_0473): Predicted membrane protein.
- ELI_11155-ELI_11160. Site: CAGTGTAATGCTTGTATAATACAGTG at -85 (score 4.7). Genes: ELI_11155 (Sala_2308): Uncharacterized protein involved in tellurite resistance; ELI_11160 (Sala_2309): hypothetical protein.
- ELI_12480. Site: TGCTGTCTTATGGCATTAAGTCGCCA at -25 (score 4.7). Genes: ELI_12480 (Sala_0952): Transcriptional regulator, GntR family.
- pbp. Site: TGCTGTGTTGGGGTTGTAATACGGCC at 1 (score 3.8). Genes: pbp (Sala_1453): penicillin-binding protein.
